IFN-alpha

Organism: Homo sapiens
Source: NetPath / Institute of Bioinformatics

Steps (the source gives no order; links and order are inferred where one step's product is used by another):

Step 1: Transport
Moves between compartments (not named in the source): VAV1
Evidence (PubMed): 10673353, 10656686
Next: step 2

Step 2: Transport
Moves between compartments (not named in the source): VAV1
Evidence (PubMed): 10673353
Next: step 1, step 3

Step 3: Phosphorylation
Equation: VAV1 → VAV1 {phosphorylated residue} [cytoplasm]

Step 4: Transport
Equation: STAT1 [cytoplasm] → STAT1 [Nucleus]
Where:
  STAT1 (as a complex) = complex of STAT1
Evidence (PubMed): 15389589

Step 5: Binding
Participants: STAT2, STAT1
Evidence (PubMed): 8605877

Step 6: Binding
Participants: STAT2, JAK1
Evidence (PubMed): 8605877

Step 7: Binding
Participants: STAT1, JAK1
Evidence (PubMed): 8605877

Step 8: Binding
Participants: STAT2, TYK2
Evidence (PubMed): 8605877

Step 9: Transport
Equation: STAT2:STAT1 [cytoplasm] → STAT2:STAT1 [Nucleus]
Where:
  STAT2:STAT1 = complex of STAT2, STAT1
Evidence (PubMed): 15389589

Step 10: Binding
Participants: VAV1, IFNAR1
Evidence (PubMed): 10656686

Step 11: Binding
Participants: NFKB2:NFKB1, REL
Where:
  NFKB2:NFKB1 = complex of NFKB2, NFKB1
Evidence (PubMed): 16009713

Step 12: Binding
Participants: STAT2, STAT6
Evidence (PubMed): 10490982

Step 13: Binding
Participants: IRS1, TYK2
Evidence (PubMed): 8550573

Step 14: Transport
Moves between compartments (not named in the source): LCK
Evidence (PubMed): 16219325

Step 15: Binding
Participants: PRMT1, STAT1
Evidence (PubMed): 11257227

Step 16: Binding
Participants: STAT2, IFNAR1
Evidence (PubMed): 8605876

Step 17: Binding
Participants: STAT3, IFNAR1
Evidence (PubMed): 8626489, 9162009

Step 18: Binding
Participants: CBL, FYN
Evidence (PubMed): 9196040

Step 19: Binding
Participants: IFNA1, IFNAR1
Evidence (PubMed): 7932753

Step 20: Binding
Participants: VAV1, TYK2
Evidence (PubMed): 10673353, 9038355

Step 21: Binding
Participants: FBXW11, IFNAR1
Evidence (PubMed): 14532120

Step 22: Binding
Participants: PRKCD, STAT1
Evidence (PubMed): 11839738

Step 23: Binding
Participants: VAV1, XRCC5
Evidence (PubMed): 10673353

Step 24: Binding
Participants: LCK, IFNAR1
Evidence (PubMed): 9403695

Step 25: Binding
Participants: STAT2, IFNAR2
Evidence (PubMed): 7559568

Step 26: Binding
Participants: IFNAR2, IFNA8
Evidence (PubMed): 8969169

Step 27: Transport
Equation: PTMA:STAT3 [cytoplasm] → STAT3:PTMA [Nucleus]
Where:
  PTMA:STAT3 = complex of PTMA, STAT3
  STAT3:PTMA = complex of STAT3, PTMA
Evidence (PubMed): 15242774

Step 28: Binding
Participants: XRCC6, VAV1
Evidence (PubMed): 10656686

Step 29: Binding
Participants: ZAP70, IFNAR1
Evidence (PubMed): 9403695

Step 30: Binding
Participants: IFNAR2, IFNAR1
Evidence (PubMed): 15778442, 15312780

Step 31: Transport
Equation: STAT2 [cytoplasm] → STAT2 [Nucleus]
Where:
  STAT2 (as a complex) = complex of STAT2
Evidence (PubMed): 15389589

Step 32: Binding
Participants: JAK1, PLA2G4A
Evidence (PubMed): 8612580

Step 33: Binding
Participants: CREBBP, STAT1
Evidence (PubMed): 16481475

Step 34: Transport
Equation: STAT1:RELA [Nucleus] → STAT1:RELA [cytoplasm]
Where:
  STAT1:RELA = complex of STAT1, RELA
Evidence (PubMed): 16481475

Step 35: Binding
Participants: IFNAR2, IFNA2
Evidence (PubMed): 15449939, 10339405

Step 36: Binding
Participants: TYK2, IRS2
Evidence (PubMed): 8550573

Step 37: Binding
Participants: VAV1, IFNAR2
Evidence (PubMed): 10656686

Step 38: Binding
Participants: IFNAR1, SOCS1
Evidence (PubMed): 16311601

Step 39: Binding
Participants: FYN, TYK2
Evidence (PubMed): 9196040

Step 40: Binding
Participants: TYK2, CRKL
Evidence (PubMed): 9374471

Step 41: Transport
Moves between compartments (not named in the source): ZAP70
Evidence (PubMed): 16219325

Step 42: Binding
Participants: EIF4B, EIF3A
Evidence (PubMed): 19289497

Step 43: Binding
Participants: EP300, STAT3
Evidence (PubMed): 15653507

Step 44: Binding
Participants: STAT1, RELA
Evidence (PubMed): 16481475

Step 45: Binding
Participants: FRAP1, PRKCQ
Evidence (PubMed): 15150272

Step 46: Binding
Participants: GNB2L1, JAK1
Evidence (PubMed): 12960323

Step 47: Binding
Participants: TYK2, LYN
Evidence (PubMed): 9633884

Step 48: Binding
Participants: PIK3R1, IRS2
Evidence (PubMed): 8550573

Step 49: Binding
Participants: RAPGEF1, CRKL
Evidence (PubMed): 9374471, 11167825

Step 50: Binding
Participants: IRF9, STAT2
Evidence (PubMed): 9242679, 19351818

Step 51: Binding
Participants: JAK1, IFNAR2
Evidence (PubMed): 9334213

Step 52: Binding
Participants: PIK3R1:PIK3R2 [plasma membrane], IFNAR1
Where:
  PIK3R1:PIK3R2 = complex of PIK3R1, PIK3R2
Evidence (PubMed): 9162009

Step 53: Binding
Participants: GNB2L1, TYK2
Evidence (PubMed): 12960323

Step 54: Transport
Equation: NFKB1:REL [cytoplasm] → NFKB1:REL [Nucleus]
Where:
  NFKB1:REL = complex of NFKB1, REL
Evidence (PubMed): 11095741

Step 55: Binding
Participants: TYK2, STAT1
Evidence (PubMed): 8605877

Step 56: Transport
Moves between compartments (not named in the source): CREBBP
Evidence (PubMed): 16481475

Step 57: Binding
Participants: NFKB2, RELA
Evidence (PubMed): 16009713

Step 58: Transport
Moves between compartments (not named in the source): STAT2
Evidence (PubMed): 10656686

Step 59: Binding
Participants: NFKB1, RELA
Evidence (PubMed): 11095741

Step 60: Transport
Equation: NFKB2:RELA [cytoplasm] → NFKB2:RELA [Nucleus]
Where:
  NFKB2:RELA = complex of NFKB2, RELA
Evidence (PubMed): 16009713

Step 61: Binding
Participants: PTPN1, TYK2
Evidence (PubMed): 11694501

Step 62: Binding
Participants: ISGF3G, STAT2:STAT1 [Nucleus]
Evidence (PubMed): 7537377, 9242679

Step 63: Transport
Moves between compartments (not named in the source): DAXX
Evidence (PubMed): 12391177

Step 64: Binding
Participants: STAT2, CREBBP:EP300 [Nucleus]
Where:
  CREBBP:EP300 = complex of CREBBP, EP300
Evidence (PubMed): 8848048

Step 65: Binding
Participants: STAT1, STAT3
Evidence (PubMed): 15150272

Step 66: Binding
Participants: CBL, TYK2
Evidence (PubMed): 8780698

Step 67: Binding
Participants: NFKB1, REL
Evidence (PubMed): 11095741

Step 68: Binding
Participants: STAT1
Evidence (PubMed): 15150272

Step 69: Binding
Participants: PIK3R1, IRS1
Evidence (PubMed): 7608146

Step 70: Binding
Participants: PTPRC, IFNAR1
Evidence (PubMed): 9403695

Step 71: Binding
Participants: CBL, CRKL
Evidence (PubMed): 9374471

Step 72: Transport
Moves between compartments (not named in the source): HTRA2
Evidence (PubMed): 16542345

Step 73: Binding
Participants: STAT2:STAT6 [Nucleus], ISGF3G
Where:
  STAT2:STAT6 = complex of STAT2, STAT6
Evidence (PubMed): 10490982

Step 74: Binding
Participants: IFNAR1, IFNA2
Evidence (PubMed): 1834641, 15449939

Step 75: Binding
Participants: PTMA, STAT3
Evidence (PubMed): 15242774

Step 76: Binding
Participants: TYK2, PTPN6
Evidence (PubMed): 7629131

Step 77: Transport
Moves between compartments (not named in the source): CytochromeC
Evidence (PubMed): 16542345

Step 78: Binding
Participants: PIK3R1:PIK3R2 [cytoplasm], STAT3
Evidence (PubMed): 9162009

Step 79: Transport
Moves between compartments (not named in the source): STAT1
Evidence (PubMed): 11839738

Step 80: Phosphorylation
Equation: IRS1 → IRS1 {phosphorylated residue} [cytoplasm]

Step 81: Phosphorylation
Equation: MAP2K6 → MAP2K6 {O-phospho-serine at 207} [cytoplasm]

Step 82: Phosphorylation
Equation: RPS6KB1 → RPS6KB1 {phosphorylated residue} [cytoplasm]
Catalysed by: FRAP1
Evidence (PubMed): 12759354

Step 83: Phosphorylation
Equation: CRKL → CRKL {phosphorylated residue} [cytoplasm]

Step 84: Phosphorylation
Equation: CRK → CRK {phosphorylated residue} [cytoplasm]

Step 85: Methylation
Equation: STAT1 → STAT1 {R at 31} [cytoplasm]
Catalysed by: PRMT1
Evidence (PubMed): 11257227

Step 86: Phosphorylation
Equation: EIF4EBP1 → EIF4EBP1 {phosphorylated residue} [cytoplasm]
Catalysed by: FRAP1
Evidence (PubMed): 12759354

Step 87: Phosphorylation
Equation: STAT1 → STAT1 {O4'-phospho-tyrosine at 701} [cytoplasm]

Step 88: Acetylation
Equation: STAT3 → STAT3 {acetylated residue} [Cytopalsm]
Catalysed by: EP300
Evidence (PubMed): 15653507

Step 89: Phosphorylation
Equation: FRAP1 → FRAP1 (MTOR) {phosphorylated residue} [cytoplasm]

Step 90: Phosphorylation
Equation: PRKCQ → PRKCQ {phosphorylated residue} [cytoplasm]

Step 91: Phosphorylation
Equation: ERBB3 → ERBB3 {phosphorylated residue} [cytoplasm]

Step 92: Phosphorylation
Equation: ZAP70 → ZAP70 {phosphorylated residue} [cytoplasm]

Step 93: Phosphorylation
Equation: IFNAR2 → IFNAR2 {phosphorylated residue}

Step 94: Phosphorylation
Equation: STAT1 → STAT1 {O-phospho-serine at 727} [cytoplasm]
Catalysed by: PRKCD
Evidence (PubMed): 11839738

Step 95: Phosphorylation
Equation: MAPK14 → MAPK14 {phosphorylated residue} [cytoplasm]
Catalysed by: MAP2K6
Evidence (PubMed): 15644321

Step 96: Phosphorylation
Equation: AKT1 → AKT1 {phosphorylated residue} [Cytopalsm]

Step 97: Ubiquitination
Equation: IFNAR1 → IFNAR1 {ubiquitinated lysine} [cytoplasm]
Catalysed by: FBXW11
Evidence (PubMed): 14532120

Step 98: Phosphorylation
Equation: PRKCD → PRKCD {O-phospho-threonine at 505} [cytoplasm]

Step 99: Ubiquitination
Equation: IFNAR1 → IFNAR1 {ubiquitinated lysine}

Step 100: Phosphorylation
Equation: STAT2 → STAT2 {O4'-phospho-tyrosine at 689} [cytoplasm]

Step 101: Phosphorylation
Equation: STAT5A → STAT5A {O-phospho-serine at 726} [cytoplasm]

Step 102: Phosphorylation
Equation: IFNAR1 → IFNAR1 {O-phospho-serine at 535} [plasma membrane]

Step 103: Phosphorylation
Equation: STAT3 → STAT3 {phosphorylated residue} [cytoplasm]

Step 104: Phosphorylation
Equation: PLA2G4A → PLA2G4A {phosphorylated residue} [cytoplasm]

Step 105: Phosphorylation
Equation: TYK2 → TYK2 {phosphorylated residue} [cytoplasm]

Step 106: Phosphorylation
Equation: CRKL → CRKL {phosphorylated residue} [cytoplasm]

Step 107: Phosphorylation
Equation: NFKBIA → NFKBIA {phosphorylated residue} [cytoplasm]

Step 108: Phosphorylation
Equation: STAT5B → STAT5B {O-phospho-serine at 731} [cytoplasm]

Step 109: Phosphorylation
Equation: MAP2K3 → MAP2K3 {O-phospho-serine at 189} [Cytopalsm]

Step 110: Acetylation
Equation: STAT1 → STAT1 {acetylated residue} [cytoplasm]

Step 111: Phosphorylation
Equation: STAT4 → STAT4 {phosphorylated residue} [cytoplasm]

Step 112: Phosphorylation
Equation: RPS6 → RPS6 {phosphorylated residue}
Catalysed by: RPS6KB1
Evidence (PubMed): 19289497

Step 113: Phosphorylation
Equation: STAT6 → STAT6 {phosphorylated residue} [Cytopalsm]

Step 114: Phosphorylation
Equation: STAT1 → STAT1 {phosphorylated residue}

Step 115: Phosphorylation
Equation: ARHGAP30 → ARHGAP30 {phosphorylated residue} [Cytroplasm]

Step 116: Phosphorylation
Equation: RPS6KA5 → RPS6KA5 {phosphorylated residue} [cytoplasm]
Catalysed by: MAPK14
Evidence (PubMed): 14578350

Step 117: Phosphorylation
Equation: RPS6KA5 → RPS6KA5 {O-phospho-threonine at 581, O-phospho-serine at 376} [cytoplasm]

Step 118: Phosphorylation
Equation: MAPK14 → MAPK14 {phosphorylated residue} [Cytopalsm]
Catalysed by: MAP2K3
Evidence (PubMed): 15644321

Step 119: Phosphorylation
Equation: IRS2 → IRS2 {phosphorylated residue} [cytoplasm]

Step 120: Phosphorylation
Equation: FOXO1 → FOXO1 {phosphorylated residue} [cytoplasm]

Step 121: Phosphorylation
Equation: EIF4B → EIF4B {O-phospho-serine at 422}
Catalysed by: RPS6KA1
Evidence (PubMed): 19289497

Step 122: Phosphorylation
Equation: MAP2K4 → MAP2K4 {phosphorylated residue} [cytoplasm]
Catalysed by: PRKCQ
Evidence (PubMed): 15150272

Step 123: Phosphorylation
Equation: JAK1 → JAK1 {phosphorylated residue} [cytoplasm]

Step 124: Phosphorylation
Equation: CBL → CBL {phosphorylated residue} [cytoplasm]
Catalysed by: TYK2
Evidence (PubMed): 8780698

Step 125: Cleavage reaction
Equation: TNFRSF10D → TNFRSF10D [plasma membrane]

Genes (37): AKT1, ARHGAP30, CBL, CRK, CRKL, EIF4B, EIF4EBP1, ERBB3, FOXO1, IFNAR1, IFNAR2, IRS1, IRS2, JAK1, MAP2K3, MAP2K4, MAP2K6, MAPK14, MTOR, NFKBIA, PLA2G4A, PRKCD, PRKCQ, RPS6, RPS6KA5, RPS6KB1, STAT1, STAT2, STAT3, STAT4, STAT5A, STAT5B, STAT6, TNFRSF10D, TYK2, VAV1, ZAP70